Organism: Lactococcus lactis subsp. cremoris (strain SK11)

Sub-pathway: D-fructose 6-phosphate from N-acetylneuraminate
Step 3 of 5: N-acetylmannosamine-6-phosphate 2-epimerase, gene nanE (LACR_1356), UniProt Q02YU5, EC 5.1.3.9
  an N-acyl-D-mannosamine 6-phosphate => an N-acyl-D-glucosamine 6-phosphate [RHEA:23932]
  aldehydo-N-acetyl-D-mannosamine 6-phosphate => N-acetyl-D-glucosamine 6-phosphate [RHEA:25257]
  Evidence for the pathway: by sequence model
Step 5 of 5: Glucosamine-6-phosphate deaminase, gene nagB (LACR_1667), UniProt Q02Y08, EC 3.5.99.6
  alpha-D-glucosamine 6-phosphate + H2O = beta-D-fructose 6-phosphate + NH4(+) [RHEA:12172]
  Function: Catalyzes the reversible isomerization-deamination of glucosamine 6-phosphate (GlcN6P) to form fructose 6-phosphate (Fru6P) and ammonium ion.
  Evidence for the pathway: by sequence model

Pathway: N-acetylneuraminate degradation (amino-sugar metabolism) in Lactococcus lactis subsp. cremoris (strain SK11).
